Ran-binding protein 3
KEGG ortholog K15304
Symbol: RANBP3

[Pathways]
  Human T-cell leukemia virus 1 infection (map05166)

[Genes in model organisms]
  Homo sapiens (human): RANBP3
  Mus musculus (house mouse): Ranbp3
  Drosophila melanogaster (fruit fly): RanBP3
  Caenorhabditis elegans (nematode): ran-5
  Saccharomyces cerevisiae (budding yeast): YRB2
  Arabidopsis thaliana (thale cress): AT1G52380, AT3G15970
  Rattus norvegicus (rat): Ranbp3
  Danio rerio (zebrafish): ranbp3b, ranbp3a
  Schizosaccharomyces pombe (fission yeast): hba1
  Oryza sativa japonica (Japanese rice): 4338497

[Cross-references]
  COG: COG5171
  GO: 0031267

[References]
  Taura T et al. A member of the Ran-binding protein family, Yrb2p, is involved in nuclear protein export. Proc Natl Acad Sci U S A 95:7427-32 (1998) PMID:9636166
  Mueller L et al. Human RanBP3, a group of nuclear RanGTP binding proteins. FEBS Lett 427:330-6 (1998) PMID:9637251
